# vornorexant
Type: synthetic organic, approved drug

Targets:
OX1 receptor [HCRTR1] (antagonist; pIC50 9.0; human; PMID 32482533)
OX2 receptor [HCRTR2] (antagonist; pIC50 8.9; human; PMID 32482533)